iECSF_1327: genome-scale metabolic model of Escherichia coli SE15
A model in the BiGG Models knowledgebase.

The model has 2742 reactions, 1951 metabolites and 1326 genes. Metabolites by compartment: cytosol 1089, periplasm 477, extracellular space 385.

Subsystems (reactions, genes):
- Extracellular exchange: 384, 0
- Transport, Inner Membrane: 330, 234
- Transport, Outer Membrane Porin: 271, 7
- Glycerophospholipid Metabolism: 246, 24
- Cofactor and Prosthetic Group Biosynthesis: 228, 180
- Alternate Carbon Metabolism: 179, 155
- Nucleotide Salvage Pathway: 140, 77
- Cell Envelope Biosynthesis: 135, 54
- Inorganic Ion Transport and Metabolism: 117, 78
- Lipopolysaccharide Biosynthesis / Recycling: 71, 56
- Membrane Lipid Metabolism: 52, 15
- Oxidative Phosphorylation: 50, 93
- Transport, Outer Membrane: 46, 24
- Arginine and Proline Metabolism: 41, 39
- Murein Recycling: 37, 28
- Unassigned: 27, 33
- Purine and Pyrimidine Biosynthesis: 26, 22
- Tyrosine, Tryptophan, and Phenylalanine Metabolism: 23, 24
- Reactions with no subsystem: 23, 20
- tRNA Charging: 22, 23
- Glycolysis/Gluconeogenesis: 22, 32
- Threonine and Lysine Metabolism: 19, 19
- Transport Outer Membrane Porin: 18, 4
- Valine, Leucine, and Isoleucine Metabolism: 16, 15
- Murein Biosynthesis: 15, 10
- Transport: 15, 14
- Cysteine Metabolism: 14, 25
- Citric Acid Cycle: 14, 21
- Methionine Metabolism: 14, 13
- Glycine and Serine Metabolism: 14, 14
- Pentose Phosphate Pathway: 12, 14
- Pyruvate Metabolism: 11, 28
- Alanine and Aspartate Metabolism: 10, 13
- Histidine Metabolism: 10, 9
- Methylglyoxal Metabolism: 9, 8
- Nitrogen Metabolism: 9, 14
- Folate Metabolism: 9, 10
- Anaplerotic Reactions: 8, 10
- Intracellular demand: 7, 0
- Transport Inner Membrane: 7, 4
- Glutamate Metabolism: 6, 9
- Biomass and maintenance functions: 4, 2
- Glyoxylate Metabolism: 4, 4
- Transport; Inner Membrane: 4, 1
- Exchange: 3, 3
- Lysine Metabolism: 3, 3
- Alternate Carbon source: 3, 5
- iron metabolism: 2, 2
- penicillin breakdown: 2, 4
- Lipopolysaccharide Biosynthesis Recycling: 2, 6
- Transport Outer Membrane: 1, 5
- Histidine metabolism: 1, 0
- Translation: 1, 1
- Tryptophan metabolism: 1, 1
- Benzoate degradation: 1, 1
- purine metabolism: 1, 1
- siderophore biosynthesis: 1, 1
- Aromatic Acid Breakdown: 1, 4

Biomass reaction E. coli biomass objective function (iJO1366) - WT - with 53.95 GAM estimate: 0.000223 10-Formyltetrahydrofolate [cytosol] + 0.000223 2-Demethylmenaquinol 8 [cytosol] + 2.5e-05 [2Fe-2S] iron-sulfur cluster [cytosol] + 0.000248 [4Fe-4S] iron-sulfur cluster [cytosol] + 0.000223 5-Methyltetrahydrofolate [cytosol] + 0.000279 Acetyl-CoA [cytosol] + 0.000223 Adenosylcobalamin [cytosol] + 0.499149 L-Alanine [cytosol] + 0.000223 S-Adenosyl-L-methionine [cytosol] + 0.28742 L-Arginine [cytosol] + 0.234232 L-Asparagine [cytosol] + 0.234232 L-Aspartate [cytosol] + 54.12 ATP [cytosol] + 0.000116 Bis-molybdopterin guanine dinucleotide [cytosol] + 2e-06 Biotin [cytosol] + 0.004952 Calcium [cytosol] + 0.000223 Chorismate [cytosol] + 0.004952 Chloride [cytosol] + 0.002944 Cardiolipin (tetrahexadecanoyl, n-C16:0) [periplasm] + 0.00229 Cardiolipin (tetrahexadec-9-enoyl, n-C16:1) [periplasm] + 0.00118 Cardiolipin (tetraoctadec-11-enoyl, n-C18:1) [periplasm] + 0.000168 Coenzyme A [cytosol] + 2.4e-05 Co2+ [cytosol] + 0.008151 Core oligosaccharide lipid A [extracellular space] + 0.129799 CTP [cytosol] + 0.000674 Copper [cytosol] + 0.088988 L-Cysteine [cytosol] + 0.024805 DATP [cytosol] + 0.025612 DCTP [cytosol] + 0.025612 DGTP [cytosol] + 0.024805 DTTP [cytosol] + 0.000223 Enterochelin [cytosol] + 0.000223 Flavin adenine dinucleotide oxidized [cytosol] + 0.006388 Fe2+ [cytosol] + 0.007428 Iron (Fe3+) [cytosol] + 0.255712 L-Glutamine [cytosol] + 0.255712 L-Glutamate [cytosol] + 0.595297 Glycine [cytosol] + 0.154187 Glycogen [cytosol] + 0.000223 Reduced glutathione [cytosol] + 0.209121 GTP [cytosol] + 48.7529 H2O [cytosol] + 0.000223 Heme O [cytosol] + 0.092056 L-Histidine [cytosol] + 0.282306 L-Isoleucine [cytosol] + 0.18569 Potassium [cytosol] + 0.437778 L-Leucine [cytosol] + 3e-06 Lipoate (protein bound) [cytosol] + 0.333448 L-Lysine [cytosol] + 3.1e-05 Malonyl CoA [cytosol] + 0.149336 L-Methionine [cytosol] + 0.008253 Magnesium [cytosol] + 0.000223 5,10-Methylenetetrahydrofolate [cytosol] + 0.000658 Manganese [cytosol] + 7e-06 Molybdate [cytosol] + 7e-06 Molybdopterin cytosine dinucleotide [cytosol] + 7e-06 Molybdopterin guanine dinucleotide [cytosol] + 0.000223 Menaquinol 8 [cytosol] + 0.001345 Two linked disacharide tripeptide murein units (uncrosslinked, middle of chain) [periplasm] + 0.000605 Two disacharide linked murein units, tripeptide crosslinked tetrapeptide (A2pm->D-ala) (middle of chain) [periplasm] + 0.005381 Two linked disacharide tetrapeptide murein units (uncrosslinked, middle of chain) [periplasm] + 0.005448 Two disacharide linked murein units, tetrapeptide corsslinked tetrapeptide (A2pm->D-ala) (middle of chain) [periplasm] + 0.000673 Three disacharide linked murein units (tetrapeptide crosslinked tetrapeptide (A2pm->D-ala) & tetrapeptide corsslinked tetrapeptide (A2pm->D-ala)) (middle of chain) [periplasm] + 0.001787 Nicotinamide adenine dinucleotide [cytosol] + 4.5e-05 Nicotinamide adenine dinucleotide - reduced [cytosol] + 0.000112 Nicotinamide adenine dinucleotide phosphate [cytosol] + 0.000335 Nicotinamide adenine dinucleotide phosphate - reduced [cytosol] + 0.012379 Ammonium [cytosol] + 0.000307 Nickel [cytosol] + 0.012366 Phosphatidylethanolamine (dihexadecanoyl, n-C16:0) [cytosol] + 0.031798 Phosphatidylethanolamine (dihexadecanoyl, n-C16:0) [periplasm] + 0.009618 Phosphatidylethanolamine (dihexadec-9enoyl, n-C16:1) [cytosol] + 0.024732 Phosphatidylethanolamine (dihexadec-9enoyl, n-C16:1) [periplasm] + 0.004957 Phosphatidylethanolamine (dioctadec-11-enoyl, n-C18:1) [cytosol] + 0.012747 Phosphatidylethanolamine (dioctadec-11-enoyl, n-C18:1) [periplasm] + 0.005707 Phosphatidylglycerol (dihexadecanoyl, n-C16:0) [cytosol] + 0.004892 Phosphatidylglycerol (dihexadecanoyl, n-C16:0) [periplasm] + 0.004439 Phosphatidylglycerol (dihexadec-9-enoyl, n-C16:1) [cytosol] + 0.003805 Phosphatidylglycerol (dihexadec-9-enoyl, n-C16:1) [periplasm] + 0.002288 Phosphatidylglycerol (dioctadec-11-enoyl, n-C18:1) [cytosol] + 0.001961 Phosphatidylglycerol (dioctadec-11-enoyl, n-C18:1) [periplasm] + 0.180021 L-Phenylalanine [cytosol] + 0.000223 Protoheme [cytosol] + 0.214798 L-Proline [cytosol] + 0.03327 Putrescine [cytosol] + 0.000223 Pyridoxal 5'-phosphate [cytosol] + 0.000223 Ubiquinol-8 [cytosol] + 0.000223 Riboflavin [cytosol] + 0.209684 L-Serine [cytosol] + 0.000223 Siroheme [cytosol] + 0.004126 Sulfate [cytosol] + 0.006744 Spermidine [cytosol] + 9.8e-05 Succinyl-CoA [cytosol] + 0.000223 5,6,7,8-Tetrahydrofolate [cytosol] + 0.000223 Thiamine diphosphate [cytosol] + 0.246506 L-Threonine [cytosol] + 0.055234 L-Tryptophan [cytosol] + 0.133993 L-Tyrosine [cytosol] + 5.5e-05 Undecaprenyl diphosphate [cytosol] + 0.140101 UTP [cytosol] + 0.411184 L-Valine [cytosol] + 0.000324 Zinc [cytosol] => 53.95 ADP [cytosol] + 53.95 H+ [cytosol] + 53.9459 Phosphate [cytosol] + 0.749831 Diphosphate [cytosol]

Biomass reaction E. coli biomass objective function (iJO1366) - core - with 53.95 GAM estimate: 0.000223 10-Formyltetrahydrofolate [cytosol] + 2.6e-05 [2Fe-2S] iron-sulfur cluster [cytosol] + 0.000223 2-Octaprenyl-6-hydroxyphenol [cytosol] + 0.00026 [4Fe-4S] iron-sulfur cluster [cytosol] + 0.513689 L-Alanine [cytosol] + 0.000223 S-Adenosyl-L-methionine [cytosol] + 0.295792 L-Arginine [cytosol] + 0.241055 L-Asparagine [cytosol] + 0.241055 L-Aspartate [cytosol] + 54.1248 ATP [cytosol] + 0.000122 Bis-molybdopterin guanine dinucleotide [cytosol] + 2e-06 Biotin [cytosol] + 0.005205 Calcium [cytosol] + 0.005205 Chloride [cytosol] + 0.000576 Coenzyme A [cytosol] + 2.5e-05 Co2+ [cytosol] + 0.133508 CTP [cytosol] + 0.000709 Copper [cytosol] + 0.09158 L-Cysteine [cytosol] + 0.026166 DATP [cytosol] + 0.027017 DCTP [cytosol] + 0.027017 DGTP [cytosol] + 0.026166 DTTP [cytosol] + 0.000223 Flavin adenine dinucleotide oxidized [cytosol] + 0.006715 Fe2+ [cytosol] + 0.007808 Iron (Fe3+) [cytosol] + 0.26316 L-Glutamine [cytosol] + 0.26316 L-Glutamate [cytosol] + 0.612638 Glycine [cytosol] + 0.215096 GTP [cytosol] + 48.6015 H2O [cytosol] + 0.094738 L-Histidine [cytosol] + 0.290529 L-Isoleucine [cytosol] + 0.195193 Potassium [cytosol] + 0.019456 KDO(2)-lipid IV(A) [extracellular space] + 0.450531 L-Leucine [cytosol] + 0.343161 L-Lysine [cytosol] + 0.153686 L-Methionine [cytosol] + 0.008675 Magnesium [cytosol] + 0.000223 5,10-Methylenetetrahydrofolate [cytosol] + 0.000691 Manganese [cytosol] + 7e-06 Molybdate [cytosol] + 0.013894 Two disacharide linked murein units, pentapeptide crosslinked tetrapeptide (A2pm->D-ala) (middle of chain) [periplasm] + 0.001831 Nicotinamide adenine dinucleotide [cytosol] + 0.000447 Nicotinamide adenine dinucleotide phosphate [cytosol] + 0.013013 Ammonium [cytosol] + 0.000323 Nickel [cytosol] + 0.017868 Phosphatidylethanolamine (dihexadecanoyl, n-C16:0) [cytosol] + 0.045946 Phosphatidylethanolamine (dihexadecanoyl, n-C16:0) [periplasm] + 0.054154 Phosphatidylethanolamine (dihexadec-9enoyl, n-C16:1) [cytosol] + 0.02106 Phosphatidylethanolamine (dihexadec-9enoyl, n-C16:1) [periplasm] + 0.185265 L-Phenylalanine [cytosol] + 0.000223 Protoheme [cytosol] + 0.221055 L-Proline [cytosol] + 0.000223 Pyridoxal 5'-phosphate [cytosol] + 0.000223 Riboflavin [cytosol] + 0.215792 L-Serine [cytosol] + 0.000223 Siroheme [cytosol] + 0.004338 Sulfate [cytosol] + 0.000223 5,6,7,8-Tetrahydrofolate [cytosol] + 0.000223 Thiamine diphosphate [cytosol] + 0.253687 L-Threonine [cytosol] + 0.056843 L-Tryptophan [cytosol] + 0.137896 L-Tyrosine [cytosol] + 5.5e-05 Undecaprenyl diphosphate [cytosol] + 0.144104 UTP [cytosol] + 0.423162 L-Valine [cytosol] + 0.000341 Zinc [cytosol] => 53.95 ADP [cytosol] + 53.95 H+ [cytosol] + 53.9457 Phosphate [cytosol] + 0.773903 Diphosphate [cytosol]